FGF1 (fibroblast growth factor 1)
Homo sapiens, OmniPath curated transcription factor targets

Targets, with the resources that list them (1):
- YAP1 (Yes1 associated transcriptional regulator): KEGG
